Reaction: ATP + Coenzyme A + Isoferulic acid <-> Diphosphate + AMP + Isoferuloyl-CoA (SABIO-RK)

Petroselinum crispum: 4-coumarate---CoA ligase (EC 6.2.1.12). Source: 4-Coumarate:CoA ligase from cell suspension cultures of Petroselinum hortense Hoffm. Partial purification, substrate specificity, and further properties (PMID 921295).
  - Coenzyme A + ATP + Isoferulic acid => Isoferuloyl-CoA + AMP + Diphosphate; pH 7.8, 30 °C; Vmax 2e-11 katal, concentration(Isoferulic acid) 0.0005 M, concentration(ATP) 0.005 M, Vmax/Km(Isoferulic acid) 7.7e-07 katal M^-1 , concentration(Coenzyme A) 0.0003 M, Km(Isoferulic acid) 2.6e-05 M